NRG2 (Homo sapiens): relations recorded in Comparative Toxicogenomics Database
This database curates links between chemicals and genes. Its gene-to-gene pairs are inferred by rule, often only because both genes are linked to the same chemical, so the cited papers may not show a direct effect.

NRG2 has its expression controlled by NOG [PMID 27188386].
NRG2 is affected by 17beta-estradiol [PMID 23373633]; Arsenic [PMID 24675094]; Manganese [PMID 17175027]; N(alpha)-methyl-L-tryptophan [PMID 31054353]; Resveratrol [PMID 23557933]; S-(1,2-dichlorovinyl)-L-cysteine [PMID 35811015]; aflatoxin B1 [PMID 30157460]; asbestos [PMID 28722770]; benzo[a]pyrene [PMID 27901495, 30157460]; benzo[e]pyrene [PMID 30157460]; bis(2-ethylhexyl) phthalate [PMID 31163220]; bisphenol A [PMID 31601247]; calcitriol [PMID 16002434]; cyclosporin A [PMID 20106945]; dorsomorphin [PMID 27188386]; fonofos [PMID 22847954]; fulvestrant [PMID 31601247]; lipopolysaccharide [PMID 35811015]; manganese(II) chloride [PMID 17175027]; melphalan [PMID 22363485]; methylmercury chloride [PMID 28001369]; nickel atom [PMID 24768652, 25583101]; paracetamol [PMID 22230336, 29067470]; parathion [PMID 22847954]; raloxifene hydrochloride [PMID 15849065].
NRG2 is affected by silicon dioxide [PMID 34973136]; sodium arsenite [PMID 34032870]; terbufos [PMID 22847954]; triclosan [PMID 30510588]; valproic acid [PMID 25979313, 26272509, 27188386]; vorinostat [PMID 26272509, 27188386].